Pathway figure: Inclusion membrane proteins and secreted effectors from C
Paper: Subversion of the Endocytic and Secretory Pathways by Bacterial Effector Proteins. Mary M. Weber, et al. Front Cell Dev Biol. 2018;6:1. PMC5787570, Figure 6
Automatic matches of the figure's words to Homo sapiens gene names (unchecked): ARF1, SNX5, SNX6

Caption: Inclusion membrane proteins and secreted effectors from C. trachomatis co-opt host vesicular trafficking pathways to promote inclusion development. Chlamydia trachomatis replicates in a parasitophorous vacuole, termed the inclusion. Early in the infection cycle the inclusion is modified through the incorporation of type III secreted effector proteins known as inclusion membrane proteins (Incs). IncA possesses 2 coiled-coil domains that are homologous to eukaryotic SNARE motifs and these domains are required to mediate homotypic fusion of inclusions. IncA is also able to interact with VAMP8 on lysosomes and may prevent inclusion fusion with lysosomes. C. trachomatis manipulates and recruits Rab and Arf GTPases to the inclusion membrane through interactions with the inclusion membrane proteins CT229 and CT813, respectively. While the mechanism of CT229-Rab interactions is ill-defined, CT813 is presumed to modulate Arf GTPases to control Golgi ministack positioning by regulating microtubule posttranslational modification. IncE interacts with SNX5/6, components of the retromer complex, to disrupt trafficking to the trans-Golgi network and to promote chlamydial infection. To acquire the sphingomyelin precursor ceramide, IncD interacts with the Pleckstrin homology (PH) domain of CERT allowing ceramide to be directly transferred from the ER to the inclusion membrane. C. trachomatis also secretes a large repertoire of type III proteins into the eukaryotic cells. CT619, CT620, CT621, CT711, CT712 are type III substrates that interact with Hrs and/or Tsg101, components of the ESCRT pathway.
